CCDC60: innate immunity interactions
Curated in InnateDB. Organism: Homo sapiens.

APP physically associates with CCDC60 (physical association). protein array, PMID 21832049